Text mining of the figure suggests these Homo sapiens genes: TNC, TLR4, MYD88

Caption: Tenascin-C induces microglial polarization through the TLR4/MyD88/NF-κB pathway. After subarachnoid hemorrhage, the expression level of Tenascin-C increases. It induces the activation of microglia through the TLR4/MyD88/NF-κB signaling pathway, releases a large number of inflammatory factors TNF-α and IL-1β, promotes neuron damage, blood - brain barrier disruption, etc. Imatinib can effectively reduce Tenascin-C induced early brain injury
Paper: Tenascin-C Facilitates Microglial Polarization via TLR4/MyD88/NF-κB Pathway Following Subarachnoid Hemorrhage. Zheng-Qing Hu, et al. J Inflamm Res. 2025;18(NA). PMC11908393, F8
Pathway figure: Tenascin-C induces microglial polarization through the TLR4/MyD88/NFKB pathway
